MNXR131078: trans-1,2-dihydrobenzene-1,2-diol dehydrogenase

Reaction: Unknown (MNXM1104963) + NADP(+) (MNXM5) = 3-deoxyglucosone (MNXM734880) + NADPH (MNXM738702)
Not balanced or not checked.
Compounds:
- Unknown (MNXM1104963; sabiorkM:7)
- NADP(+) (MNXM5; chebi:58349), C21H25N7O17P3, charge -3, SMILES NC(=O)C1=CC=C[N+]([C@@H]2O[C@H](COP(=O)([O-])OP(=O)([O-])OC[C@H]3O[C@@H](N4C=NC5=C4N=CN=C5N)[C@H](OP(=O)([O-])[O-])[C@@H]3O)[C@@H](O)[C@H]2O)=C1
- 3-deoxyglucosone (MNXM734880; chebi:60777), C6H10O5, charge 0, SMILES O=CC(=O)C[C@H](O)[C@H](O)CO
- NADPH (MNXM738702; chebi:57783), C21H26N7O17P3, charge -4, SMILES NC(=O)C1=CN([C@@H]2O[C@H](COP(=O)([O-])OP(=O)([O-])OC[C@H]3O[C@@H](N4C=NC5=C4N=CN=C5N)[C@H](OP(=O)([O-])[O-])[C@@H]3O)[C@@H](O)[C@H]2O)C=CC1
EC numbers: 1.3.1.20 (trans-1,2-dihydrobenzene-1,2-diol dehydrogenase)

The same reaction in each source database:
- SABIO-RK 12099: H+ + NADPH + 3-Deoxyglucosone = Unknown + NADP+
